One subsystem of Curated model of A. baumannii AB5075 (BioModels MODEL2406250009), a genome-scale metabolic model of Acinetobacter baumannii AB5075: 20 reactions and 27 genes.
The model assigns no subsystems; reactions are grouped by the KEGG pathway of their KEGG reaction, so a group may be only a fragment of its pathway.

reaction | equation | compartment | EC | gene rule | PMID
Acetate kinase | Acetate + ATP <-> Acetyl phosphate + ADP | cytosol | 2.7.2.15, 2.7.2.1 | ABUW_2350 or ABUW_3395 | -
Phosphotransacetylase | Acetyl-CoA + Phosphate <-> Acetyl phosphate + Coenzyme A | cytosol | 2.3.1.8 | ABUW_3396 | -
Acetyl-CoA synthetase | Acetate + ATP + Coenzyme A -> Acetyl-CoA + AMP + Diphosphate | cytosol | 6.2.1.1 | ABUW_0175 | -
Alcohol dehydrogenase (methanol) | Methanol + Nicotinamide adenine dinucleotide <-> Formaldehyde + H+ + Nicotinamide adenine dinucleotide - reduced | cytosol | 1.1.1.244 | ABUW_1684 | -
Aldehyde dehydrogenase  formaldehyde  NAD | Formaldehyde + H2O + Nicotinamide adenine dinucleotide -> Formate + 2 H+ + Nicotinamide adenine dinucleotide - reduced | cytosol | 1.2.1.46 | ABUW_0046 or ABUW_2496 | -
Formate dehydrogenase | Formate + Nicotinamide adenine dinucleotide -> CO2 + Nicotinamide adenine dinucleotide - reduced | cytosol | 1.2.1.2 | (ABUW_0944 and ABUW_0945) or ABUW_0945 or (ABUW_0945 and ABUW_1708) | -
Formaldehyde glutathione ligase (spontaneous) | Formaldehyde + Reduced glutathione <-> Hydroxymethylglutathione | cytosol | 4.4.1.22 | none (spontaneous) | -
Formaldehyde dehydrogenase | Hydroxymethylglutathione + Nicotinamide adenine dinucleotide <-> S-Formylglutathione + H+ + Nicotinamide adenine dinucleotide - reduced | cytosol | 1.1.1.-, 1.1.1.284 | ABUW_2057 | -
S-Formylglutathione hydralase | S-Formylglutathione + H2O -> Formate + Reduced glutathione + H+ | cytosol | 3.1.2.12 | ABUW_3233 | -
Enolase | D-Glycerate 2-phosphate <-> H2O + Phosphoenolpyruvate | cytosol | 4.2.1.11 | ABUW_1827 | -
Phosphoenolpyruvate carboxylase | CO2 + H2O + Phosphoenolpyruvate -> H+ + Oxaloacetate + Phosphate | cytosol | 4.1.1.31 | ABUW_0031 | -
Malate dehydrogenase | L-Malate + Nicotinamide adenine dinucleotide <-> H+ + Nicotinamide adenine dinucleotide - reduced + Oxaloacetate | cytosol | 1.1.1.37, 1.1.1.299 | ABUW_0467 | -
Fructose-bisphosphate aldolase | D-Fructose 1,6-bisphosphate <-> Dihydroxyacetone phosphate + Glyceraldehyde 3-phosphate | cytosol | 4.1.2.13 | ABUW_2269 | -
Hydroxypyruvate reductase (NADH) | H+ + Hydroxypyruvate + Nicotinamide adenine dinucleotide - reduced -> (R)-Glycerate + Nicotinamide adenine dinucleotide | cytosol | 1.1.1.81, 1.1.1.26, 1.1.1.29 | ABUW_1449 | -
Phosphoglycerate mutase | D-Glycerate 2-phosphate <-> 3-Phospho-D-glycerate | cytosol | 5.4.2.12, 5.4.2.1, 5.4.2.11 | ABUW_2095 or ABUW_3643 | -
Phosphoglycerate dehydrogenase | 3-Phospho-D-glycerate + Nicotinamide adenine dinucleotide -> 3-Phosphohydroxypyruvate + H+ + Nicotinamide adenine dinucleotide - reduced | cytosol | 1.1.1.95 | ABUW_0331 | -
Phosphoserine transaminase | 3-Phosphohydroxypyruvate + L-Glutamate -> 2-Oxoglutarate + O-Phospho-L-serine | cytosol | 2.6.1.52 | ABUW_0969 | -
Phosphoserine phosphatase | H2O + O-Phospho-L-serine -> Phosphate + L-Serine | cytosol | 3.1.3.3 | ABUW_1750 or ABUW_0097 or ABUW_1055 or ABUW_3466 | -
Glycine hydroxymethyltransferase, reversible | L-Serine + 5,6,7,8-Tetrahydrofolate <-> Glycine + H2O + 5,10-Methylenetetrahydrofolate | cytosol | 2.1.2.1 | ABUW_1333 | -
Phosphoenolpyruvate synthase | ATP + H2O + Pyruvate -> AMP + 2 H+ + Phosphoenolpyruvate + Phosphate | cytosol | 2.7.9.2 | ABUW_1555 | -

Subsystem: Methane metabolism